FOCAL CORTICAL DYSPLASIA, TYPE IIA
Organism: Homo sapiens
Source: DisGeNet, disease

Members (3):
1. MTOR, TSC1, TSC2